MNXR135229: Acyl-[acyl-carrier-protein],hydrogen-donor:oxygen oxidoreductase

Reaction: AH2 + a stearoyl-[acp] + O2 = A + Oleoyl-[acyl-carrier protein] + 2 H2O
Not balanced or not checked.
Compounds:
- AH2 (MNXM1102421; seedM:cpd11610)
- a stearoyl-[acp] (MNXM6439; metacycM:Stearoyl-ACPs), C32H59N3O9PS*2, charge -1, SMILES [*]N[C@@H](COP(=O)([O-])OCC(C)(C)[C@@H](O)C(=O)NCCC(=O)NCCSC(=O)CCCCCCCCCCCCCCCCC)C([*])=O
- O2 (MNXM735438; chebi:15379), O2, charge 0, SMILES O=O
- A (MNXM35; chebi:13193), H4*, charge 0, SMILES [H][*]([H])([H])[H]
- Oleoyl-[acyl-carrier protein] (MNXM728703; keggC:C01203), C18H33OS*, charge 0, SMILES [*]SC(=O)CCCCCCC/C=C\CCCCCCCC
- H2O (WATER; mnx:WATER), H2O, charge 0, SMILES [H]O[H]
EC numbers: 1.14.19.2 (stearoyl-[acyl-carrier-protein] 9-desaturase)

The same reaction in each source database:
- ModelSEED rxn06369 (Acyl-[acyl-carrier-protein],hydrogen-donor:oxygen oxidoreductase; R03370): O2 + AH2 + Stearoyl-[acyl-carrier protein] = 2 H2O + A + Octadecenoyl-ACP
